Curated chemical-gene interactions, Comparative Toxicogenomics Database (part 9 of 18)
Organism: Homo sapiens

- DAPP1, DBH, DCAF12L2, DCT, DDAH1, DENND2D, DEPDC5, DEPDC7, DGAT2L6, DHH, DIRAS3, DKK3, DLG4, DMRTA1, DPRX, DQX1, DSC3, DSCAM, DSG3, DUOXA2, DYNLT2B, DYRK1B, EFEMP2, EFS, ELMO3, EMILIN1, ENO3, ENPP2, ENTPD3, EOMES, EPHA1, EPHX1, EPM2AIP1, EPN3, EPOP, EPSTI1, EPX, ERAS, ERICH3, ESRP1, ESRP2, ETNK2, EXO5, EXOC3L4, F10, F12, F9, FABP5, RAMAC, FAM124B, FAM169A, FAM177A1, FAM184B, SACK1A, SACK1F, FBXL19, FCAR, FERD3L, FGF10, FGFBP1, FKBP11, FLRT2, FMN1, FOXF1, FOXL1, FOXO3, FOXP2, FREM3, FRMD1, FRMD6, FSCB, FUT2, FUT3, FUZ, FYB1, GAGE10, GALP, GALR1, GAMT, GBP4, GDF10, GDF3, GDPD3, GJB3, GJC1, GJD4, GLS2, GNA15, GPC3, GPR119, ADGRA3, GPR135, GPR139, GPR149, GPR174, GPR176, GPR32, GPR34, GPR39, GPR62, GPX4, GRAMD2B, GRHL2, GRHL3, GRIA1, GRIK1, GRIP1, GRM4, GSDMC, GSDMD, GTF2A1L, GUCY1A1, H1-1, H1-5, H2AC11, H2AC17, H2AJ, H2BC10, H2BC3, H2BC6, H2BC9, H3C1, H3C11, H3C3, H3C8, H4C6, HBB, HBE1, HCAR2, H2AC13, H2AC16, H3C2, H4C1, H4C13, HLA-DMB, HLA-DOB, HLA-DQA1, HLA-DRA, HNF1A, HOGA1, HOOK1, HOXA1, HOXA6, HOXC9, HOXD4, HRC, HS3ST2, HYDIN, HYLS1, ICAM5 (PMID 27901495)
- IFITM1, IGFL4, IL17RE, IL1RN, IL20RA, IL20RB, IL24, ILDR1, INHBB, INPP1, INSL6, INSYN1, IRF2BPL, IRX1, IRX6, ISG20L2, ITGB6, ITIH6, ITPKB, JMY, JPH3, ANOS1, KALRN, KBTBD6, KCNAB2, KCND1, KCNH2, KCNK13, KCNK15, KCNMB4, KIAA0040, KIF4B, KIRREL3, KLHDC9, KLHL34, KLK12, KLK4, KLK8, KLKB1, KRT16, KRT5, KRT6A, KRT7, KRTAP11-1, KRTAP13-1, KRTAP13-2, KRTAP13-3, KRTAP13-4, KRTAP19-1, KRTAP19-2, KRTAP19-3, KRTAP19-7, KRTAP24-1, KRTAP25-1, KRTAP5-4, KRTAP5-9, KRTAP6-2, KRTAP6-3, KRTAP8-1, LAD1, LAMA3, LAMB3, LAMC2, LARP1, LCN2, LDB2, CNMD, LGALS9C, LIFR, LIMK2, LMO7, LMOD1, LPAR4, LPAR5, LRFN1, LRG1, LRIT2, LRP1, LRRC10, LRRC61, LRRC8D, LSAMP, LTBP1, LY6D, LYPD1, LYPD3, LYPD8, LYSMD2, LZTS1, LZTS3, MACC1, MAGI2, MAP3K10, MAPK15, MARCHF1, MARCHF8, MARS2, MAT1A, MC3R, MDK, MEIS2, MEOX2, MEPCE, MEST, MEX3A, MFHAS1, MFSD2B, MGA, MGARP, MICB, MIP, MMP26, MPV17L, MPZL2, MRGPRG, MSC, MUC15, MXRA8, MYL5, MYO15A, MYOG, N4BP2L1, NAPRT, NCALD, NECAB2, NEIL1, NES, NFATC2, NHSL1, NKX2-3, NLGN3, NLRP9, NMUR2, NOX3, NOX4, NPBWR2, NPW, NTM, NTNG1, NWD1, NWD2, NXF3, ODAPH, OLIG3, OR10AD1, OR10G9, OR10K1, OR10R2, OR11G2, OR11H6 (PMID 27901495)
- OR11L1, OR13F1, OR14A16, OR14I1, OR1C1, OR2A2, OR2B6, OR2L13, OR2M2, OR2M4, OR2M5, OR2T27, OR2W3, OR2Y1, OR4B1, OR4D9, OR4F15, OR4K13, OR4K2, OR4K5, OR4L1, OR51D1, OR51S1, OR51V1, OR52B2, OR52E4, OR52J3, OR52L1, OR5A1, OR5AC2, OR5J2, OR5T3, OR5W2, OR6C1, OR6C4, OR6M1, OR6S1, OR7A5, OR7D2, OR7G2, OR8B12, OR8B3, OR8B4, OR8G2P, OR8H1, OR8H2, OR8I2, OR8J3, OR8K5, OR8U1, OR9G4, OTC, OTUD1, OVCH1, OXT, P2RY4, PABPC1L, PADI4, PAGE3, PAK3, PAK6, PALM3, PATZ1, PCDH10, PCDH17, PCDHA6, PCDHB13, PCDHB9, PCSK1, PCSK9, PCTP, PDE1B, PDE4C, PDE4DIP, PDGFB, PDIA3, PDLIM2, PGLYRP1, PLCL2, PLEKHG6, PLK1, PLXNA1, PNPLA2, POM121L12, POU3F4, PPM1M, PPP1R1B, PRDM12, PRDM13, PRKACG, CAVIN3, PRKCE, PRKCH, PRM3, PROM2, PRR15L, PRRT3, PRSS27, PRSS8, PTPN5, PYROXD2, QPRT, RAB17, RAB19, RAB25, RAC2, RAD51AP2, RALYL, RAPGEFL1, RASD1, RASSF5, RDH16, REC114, RFX4, RGN, RHBDL2, RHOD, RLN1, RLN2, RNF222, RNF39, RNLS, RORC, RPL10L, RTKN, SASH3, SATL1, SCGB1C1, SCGB2A1, SCGB2A2, SCML4, SCN4A, SCRN1, SDCBP2, SDR42E1, SEC14L3, SELENOP, SERP2, SERPING1, SETD9, SEZ6L2, SFRP1, SH2D1A, SH3D19, SH3TC1, SHANK1, SHROOM3, SIAH3, SLC13A1, SLC16A13 (PMID 27901495)
- SLC1A1, SLC22A20P, SLC26A10P, SLC27A3, SLC27A6, SLC2A11, SLC38A11, SLC51A, SLC52A3, SLC5A4, SLC5A5, SLC6A11, SLC7A7, SLC9A1, SLC9A5, SLCO5A1, SLFN13, SMTNL1, SNCG, SOX4, SP9, SPACA7, SPACA9, SPAG8, SPANXN2, SPANXN4, SPATA16, SPATA31J1, SPATA6L, SPATA8, SPATC1, SPDEF, SPINK6, SPINT2, SPMAP2, SPRY1, SRARP, ST14, DENND2B, STAP2, STEEP1, STX19, SULT2B1, SYT8, SYTL1, TAAR8, TACSTD2, TAGAP, TAGLN3, TAS2R16, TAS2R41, TBC1D10B, TBC1D5, TBKBP1, TBX3, TCEA3, TCEAL5, TCF4, TEKT5, TEKTL1, TENM3, TGFB2, TIMP4, TKTL2, TMC4, TMEM140, TMEM40, TMEM61, TMEM79, TMPRSS11BNL, TMPRSS3, TMT1A, TNFRSF18, TNFRSF25, TNFSF10, TNNC1, TP63, TP73, TRAK1, TRAPPC9, TRDN, TREX2, TRIB2, TRIM17, TRIM22, TRPV3, TRPV6, TTC22, TTYH2, TUBA8, TUBGCP6, UBTFL1, UCP1, UGT2A2, UGT2B4, UQCC4, VASH1, VSX2, VWA2, WDR46, WFDC2, WNK1, WNT10A, XIRP2, XKR8, ZC3H12B, ZFP37, ZIC4, ZNF117, ZNF22-AS1, ZNF233, ZNF254, ZNF331, ZNF423, ZNF433, ZNF441, ZNF474, ZNF491, ZNF502, ZNF506, ZNF532, ZNF556, ZNF585B, ZNF599, ZNF625, ZNF671, ZNF735, ZNF747, ZNF75A, ZNF764, ZNF785, ZNF814, ZNF831, ZNF91, ZSCAN23, ZSCAN31, ZSCAN5B (PMID 27901495)

The compound results in increased mutagenesis of gene:
- ABCA8, ABCB11, ABI3, ABLIM1, ADAMTS13, ADAMTS16, ADAMTS4, ADCYAP1R1, ADGRE2, ADGRF3, ADGRG5, ADGRV1, ADH1C, ADRA1B, AFF2, AGAP3, AHCTF1, AHNAK, ALPK1, ALPK2, ALX3, AMER1, AMPD3, ANK1, ANKEF1, ANKRD13B, ANKUB1, ANO4, AOX1, AP4E1, AP5Z1, AQP6, AQP7, ARHGAP21, ARHGAP32, ARHGAP39, ARHGAP9, ARID2, ARID3C, ARSA, ARSL, ASAH1, ASAP2, ASB1, ASPH, ASPRV1, ATP10D, ATP13A1, ATP8B3, BAHD1, BAIAP2L2, BBS4, BCORL1, BICRAL, BIRC6, BLTP2, BTK, BTNL9, C16orf96, C3, C5AR1, C9orf43, CACNA1A, CACNA1E, CACNA1S, CACNG4, CAD, CAMK2B, CAMSAP1, CAND1, CARD11, CCDC102A, CCDC180, CCR1, CDH15, CDHR3, CDKN2A, CDYL, CELF2, CELF5, CELSR1, CFAP43, CFAP46, CFAP61, CFAP91, CFHR1, CFP, CHRNA9, CHRNB3, CHSY3, CILP2, CITED1, CLCA2, CLEC2A, CLSPN, CNR2, CNTNAP5, COL12A1, COL5A3, CPAMD8, CPNE6, CPZ, CRISP3, CROCC, CSMD1, CSMD2, CSMD3, CTCFL, CTNNA2, CYP21A2, CYP2B6, CYP2E1, CYP8B1, DACT2, DDN, DDX23, DENND5B, DEPDC5, DIAPH2, DIPK2B, DISP1, DLGAP1, DLL1, DMRTB1, DNAH2, DNAH7, DNAH8, DNAH9, DNAJC5, DNMT3B, DOP1B, DPM1, DPP9, DSG4, DSN1, DUOX2, DUSP11, DYNC2I1, DYRK1A, EIF3B, EIF4G1, ELAPOR2, ELK1, ELMOD2, ELP1, ELP6, EMP2, EPHB2, EPS8L2, ERCC5 (PMID 25435355)
- ERLIN1, ETS2, ETV3, ETV6, EVC2, EVPL, F13B, F8, FABP1, FAM171A1, FAM228B, FANCA, FARP1, FBXL4, FCER2, FGD5, FGFR1, FLAD1, FLG, FLNC, FREM1, FREM2, FREM3, FRMPD4, FUT2, GAS6, GATA4, GBP4, GDPD2, GNB4, GOLIM4, GOLM2, GPAT3, GPR149, GPR179, GREB1L, GRHL3, GRIK3, GTF3C1, GTF3C2, GUCY1A1, HAO1, HARBI1, HBG1, HCAR2, HCK, HCN1, HECW1, HERC1, HNRNPA0, HNRNPCL2, HSD3B1, HSP90AB1, HTR1D, HTR3E, HUWE1, HYKK, IDH3A, IFNA7, IGFN1, IKBKE, IL10RA, IL18R1, IL21, ILRUN, INF2, INHA, INPP1, INSR, ISLR2, KALRN, KAT6B, KCNAB1, KCNH7, KCNN2, KCTD15, KIAA0319L, KIAA1210, KIF12, KLHL32, KLHL4, KLK12, KMT2D, KRT38, KRT5, KRTAP8-1, LCP1, LDHA, LEFTY2, LHCGR, LINC02908, LMNB2, LPAR1, LPP, LRRC55, LRTM3, LTBP1, MAB21L3, MAGEA1, MAGI2, MAN1A2, MAN2B2, MED12, MERTK, MFSD6L, MIOX, MLKL, MLXIP, MMP19, MMP26, MMP27, MOCS1, MOG, MPO, MRNIP, MROH2B, MTA1, MTR, MUC16, MUC17, MUC4, MUCL3, MXRA5, MYBL2, MYH2, MYH6, MYLK3, MYOG, MYOM2, NBPF3, NCEH1, NEK7, NELL1, NEURL4, NFAT5, NGEF, NHS, NIBAN3, NKRF, NLGN1, NMBR, NMUR2, NOP14, NPC1L1, NPTN, NPTX1, NRK, NSD3, NTAQ1, NUDT19 (PMID 25435355)
- NUGGC, NUP210L, NUP88, NXF3, NXPH4, OLFML1, OPN1LW, OR10Q1, OR2M3, OR3A1, OR4A47, OR4A5, OR4D1, OR5AK2, OR6C75, OR6T1, OR9Q2, OTOA, OTOF, OTUB1, PABPC4L, PALM3, PAMR1, PAPPA, PATL2, PCDH19, PCDHB1, PCDHB10, PCDHB6, PCDHGA1, PCK1, PCM1, PCNX1, PCSK5, PCSK7, PEAR1, PEBP4, PEX5, PGK1, PGM2, PHACTR1, PHAF1, PHF8, PIK3CG, PIWIL4, PKD1, PKD1L1, PKDREJ, PKHD1, PKM, PLCD4, PLCG1, PLD5, PLS3, PLXNA3, PLXNA4, PLXND1, PMFBP1, PML, PODXL, POFUT3, POLG, POU5F2, PPEF1, PPP1R12C, PRAG1, PRDM12, PRICKLE2, PRKACB, PRPF19, PRPF3, PRR21, PRRC2B, PTGER3, PTH2R, PTPDC1, PTPRM, PTPRT, R3HDML, RAB1A, RAP1GAP2, RASSF2, RBM28, RBMS3, RBPJL, RFX4, RGL4, RGN, RHEX, RHOBTB1, RHOBTB3, RIMS1, RIN3, RNF122, ROBO3, ROBO4, RPL13A, RPRD1A, RPS6KA2, RRAD, RREB1, RSPO3, RYR2, RYR3, SAMD4A, SCHIP1, SCN2B, SDK1, SEPTIN11, SERPINA12, SERPINB12, SETBP1, SFN, SHKBP1, SIGLECL1, SKAP1, SLC10A4, SLC13A4, SLC15A3, SLC17A1, SLC17A4, SLC22A2, SLC24A4, SLC25A31, SLC26A3, SLC26A7, SLC38A5, SLC44A5, SLC67A2, SLC6A18, SLCO1C1, SLITRK5, SMARCA1, SMYD4, SNAI1, SNX20, SORBS2, SOWAHB, SPAG16, SPATA31G1, SPG7, SPINK5, SPTA1, SPTB, SREBF1, SSPOP, STAG3, STON1, STRA8, SYNGR4 (PMID 25435355)
- TAF1, TAFA2, TAP2, TAS2R4, TASL, TBC1D2, TBC1D28, TCP11L1, THEMIS, THSD7A, TLR9, TMC1, TMC8, TMEM117, TMEM131, TMEM143, TMEM151A, TMEM259, TMEM68, TMEM92, TNF, TNFRSF11A, TNFRSF8, TNKS2, TNN, TOR1AIP2, TPO, TRABD2A, TRAM1, TRDMT1, TRIM15, TRMT6, TRPC5, TRPV2, TSPAN16, TSPOAP1, TTN, TUBGCP2, TUT7, TYSND1, UBE4B, UBQLNL, UBR4, UGT2B10, UHRF1, UNC13C, UNC13D, UNC80, UQCC4, USF3, USH1G, USP28, USP38, UTRN, VCAN, VTN, VWF, WDR17, WDR44, WNT2, XCR1, ZAN, ZAP70, ZBED4, ZBTB34, ZBTB38, ZBTB40, ZDHHC19, ZFP42, ZKSCAN1, ZNF181, ZNF280C, ZNF329, ZNF541, ZNF563, ZNF607, ZNF653, ZNF665, ZNF683, ZNF883, ZSCAN5B (PMID 25435355)
- PIGA (PMID 28461126)
- TK1 (PMID 26091049)
- TP53 (PMID 22319594)

The compound results in increased expression of protein:
- ACO2, ACSF3, AKAP12, ALCAM, ANKMY2, ARHGEF16, ARRB2, ATG13, CA2, CDCA7, CEBPB, CISD3, CPT2, CTPS2, DHRS3, DPP7, ECI2, EFCAB14, EFHD2, ENO2, EPB41L1, ERBB2, FASN, FOXA1, FYB1, GAA, GATAD1, GGA2, GLUL, GM2A, HAUS4, HINT2, HLTF, IFT25, KLF16, KRT18, MPI, MRM3, MTARC1, MTMR14, MYO18A, MT-ND4, NLRX1, NNT, PC, PHLDB1, PLEKHA2, PSMB9, RHOB, RIDA, RNASET2, SAMHD1, SEMA3B, SERPINB9, SLC1A3, SMC1A, SMC3, STEAP4, STEEP1, TMT1A, TNFAIP2, TP53BP1, XPNPEP3, ZER1, ZNF526 (PMID 32717239)
- ACTL6A, AFG2B, AKR1B10, AKR1C3, ALDH1L1, APPL1, ATG9A, BCCIP, CALD1, CEMIP2, CHORDC1, CSK, CSNK2B, DDX10, DNAJA2, DNAJB4, DUSP3, EPDR1, EPS8, EPS8L2, TSLIG3B, GCLM, H3-3A, HDHD2, HMGN2, HSPA4L, IGFBP1, ILKAP, INPP1, KPNA6, MTA3, NME2, NOLC1, NT5C, PARD6B, PITPNB, POLR2E, PQBP1, PRMT5, PTGR1, RABGGTB, RANGAP1, RBM34, SEC23B, SMAP2, SNRPB2, SQSTM1, SRRT, STK4, TAMM41, TPP2, TYMP, UBA5, UBLCP1, USP15, YTHDF2 (PMID 33278487)
- ALDOA, ANP32A, EHHADH, ENO1, GAPDH, GLUD1, KRT19, KRT8, PPIA, PPIB, PRDX1, PSMC4, RAN, TUFM (PMID 17292933)
- ALDH1A3, CACYBP, CFL1, EEF2, HNRNPA1, HSPA8, PFN1, PLS3, STOML2, TPT1, TRAP1 (PMID 25628927)
- H2AC20, H2BC11, H2BC12, H2BC13, H2BC14, H2BC17, H2BC18, H2BC21, H2BC9 (PMID 33044785)
- ACTB, DHFR, ETFB, HNRNPA2B1, HSPA1A, LGALS3, MYL6, TUBA1C (PMID 18495319)
- BUB3, COPS8, MCM7, NME1, PRPF31, PSMB4, PSMC2, PSME3 (PMID 20097212)
- BAX, BID, FAS, FASLG, JUN, MAP3K1, MAPK8 (PMID 16041517)
- ARG1, ARHGDIA, CTSB, HNMT, SRM (PMID 22138271)
- ANXA5, CASP3, CASP7, MMP1 (PMID 22581694)
- EPO, HIF1A, HSP90AA1, LAMP2 (PMID 35487446)
- CA3, PRDX2, UBA52 (PMID 23892563)
- CAV1, P2RX7, TJP1 (PMID 26657896)
- CCL5, CSF2, CXCL8 (PMID 11306435)
- CDH1, MMP2, MMP9 (PMID 26359795)
- CXCR4, CXCR5, TNF (PMID 20064835)
- GSTP1, NFE2L2, NQO1 (PMID 20498004)
- APP, TRAF6 (PMID 25596431)
- BECN1, IL18 (PMID 30726812)
- CCND1, E2F1 (PMID 16406622)
- CCNE1, SNAI2 (PMID 30236600)
- CYP2A6, HMOX1 (PMID 26343999)
- DDB2, XPC (PMID 23894430)
- ERCC1, ERCC5 (PMID 19748547)
- PTGES2, PTGS2 (PMID 16086235)
- UGT1A1, UGT1A9 (PMID 21507987)
- ABCB6 (PMID 22761424)
- ABCG2 (PMID 15917307)
- AGR2 (PMID 20299546)
- AHR (PMID 20307623)
- AIF1 (PMID 34332006)
- APAF1 (PMID 30659931)
- ATM (PMID 22266578)
- BBC3 (PMID 24954032)
- BCL2 (PMID 18174961)
- CBR1 (PMID 22531821)
- CD86 (PMID 21742781)
- CDK4 (PMID 30020114)
- CDKN1A (PMID 11782367)
- CLSPN (PMID 19464357)
- CYP1A1 (PMID 10693172)
- CYP1A2 (PMID 11849738)
- CYP1B1 (PMID 15297370)
- EGR1 (PMID 15342960)
- FCAR (PMID 21911031)
- FGF9 (PMID 20464547)
- GLB1 (PMID 35182551)
- H2AX (PMID 21873372)
- ICAM1 (PMID 22313677)
- IL1B (PMID 15792794)
- IL24 (PMID 28351761)
- MDM2 (PMID 22044530)
- MUC5AC (PMID 29787794)
- NCF1 (PMID 19559082)
- NOS2 (PMID 24685774)
- PARP1 (PMID 24664296)
- PPM1D (PMID 22409540)
- RB1 (PMID 20850422)
- SNAP25 (PMID 28412278)
- SOCS3 (PMID 31748929)
- STIM1 (PMID 27863410)
- TGIF1 (PMID 29746904)
- TP53 (PMID 10837373)
- TREX1 (PMID 20511593)
- TWIST1 (PMID 24847786)
- VIM (PMID 31778776)
- WNT5A (PMID 21802500)
- XPA (PMID 19553035)

The compound results in decreased expression of protein:
- AARS1, ABI1, ACTN1, AHNAK2, AK3, ALDH1L1, ALG2, ANLN, ANXA2, ARHGEF2, ASNS, ASS1, AVL9, BCAT1, C1orf116, CAPZB, CEP170B, CKMT1A, CPT1A, DDB1, DDX60, GSDME, DGKA, DIAPH3, DSC3, DSG3, DSP, DST, EIF4A2, EML2, ERMP1, ETHE1, FAM111B, NIBAN2, FBLIM1, FKBP10, FLII, FLNB, FTL, FXR2, GARS1, GDA, GDAP2, GOLPH3L, GPT2, GPX1, IGF2BP2, ISG15, ISG20, ITGA2, ITGA6, ITGB4, ITPR2, KLF5, LAMB3, LGALS1, LRRC47, MACF1, MAP3K6, MAP4, MICAL2, MISP, MTHFD1L, MVP, MYH9, MYO1E, NCK1, NDUFA7, NEDD4, COXFA4L3, OASL, PALLD, PAPOLA, PCK2, PDLIM1, PHGDH, PHLDB2, PLEC, PODXL, PSAT1, PSPH, PUM3, PXN, PYCR1, PYGB, RAB31, RBM38, RBP1, RIGI, S100A8, S100A9, SDHA, SERPINB2, SGPL1, SHROOM3, SLC7A11, SMTN, SNF8, SOX15, SPATS2L, SPTAN1, SPTBN1, SRXN1, STK32C, SUN1, TES, TMOD3, TOM1L2, TXNRD1, UHRF1, YARS1, TSLIG1, ZC3HAV1, ZNF185 (PMID 32717239)
- ABCF1, ACADSB, ACSL4, ACSS1, ADI1, APOB, APOC3, APOE, APOH, ARFGAP3, ATP5MJ, ATP5PB, BST2, CELF1, CIRBP, CNBP, COBLL1, COX5B, COX6B1, CTNNA1, DAG1, DBI, DDX17, DDX27, DHRS2, DKK1, DNAJC10, ECH1, ELP1, ENO1, ERP29, ETFA, FGA, FGG, GLUD1, HADHA, HADHB, HIBCH, ILF3, IQGAP1, KHSRP, LDHA, MRPL12, MRPL19, MRPL21, MRPL55, MRPS28, NDUFB1, NUP50, P3H1, PARP1, PARS2, PCBP1, PCBP3, PDIA4, PEG10, PFDN5, PHB2, PIN4, PIR, RAD23A, RPL10A, RPL38, RPL9, RPS26, RPS28, SFXN1, SLC25A13, SND1, SRSF9, TF, TPD52, ZFPL1, ZMAT2 (PMID 33278487)
- HNRNPC, HNRNPD, HNRNPH3, HNRNPK, HNRNPL, HNRNPR, LMNA, PCBP2, PSMA6, RANBP1, RPA2, RPRD1B, RUVBL1, SEPTIN9, SF3B4, TMPO (PMID 20097212)
- AURKA, AURKB, CDKN1A, PLK1, TP53 (PMID 29126329)
- GLO1, GSTM3, GSTO1, SOD2 (PMID 22138271)
- H3-4, H3-5, H3C1, H3C15 (PMID 33044785)
- BAD, BCL2L1, BID (PMID 15698582)
- PAX6, SOX2, VIM (PMID 30659931)
- BCL2, CCND1 (PMID 20840854)
- CCNA2, CCNB1 (PMID 16120219)
- CDKN1B, OCLN (PMID 30236600)
- CFL1, HSPB1 (PMID 18495319)
- ESR1, NR2E3 (PMID 26149760)
- GRIA1, GRIA2 (PMID 28412278)
- LMNB1, PRDX2 (PMID 17292933)
- MYH11, MYOG (PMID 24431215)
- NRF1, TFAM (PMID 21401886)
- PSME4, SOD1 (PMID 23892563)
- AHR (PMID 21714911)
- APOA1 (PMID 22727790)
- AR (PMID 15041469)
- BIRC5 (PMID 24664296)
- CCNE1 (PMID 19027820)
- CDH1 (PMID 27221058)
- E2F1 (PMID 21802500)
- ERCC1 (PMID 30020114)
- ITGA2B (PMID 31404653)
- KEAP1 (PMID 20498004)
- MSH6 (PMID 23313663)
- NCOA2 (PMID 26350169)
- NPC1 (PMID 19131362)
- SOCS3 (PMID 32062438)
- XPC (PMID 19748547)

The compound affects the expression of mRNA:
- AHRR, CA8, CEP164, CTNND2, DIAPH2, DNAJB4, DNAJB9, DOCK4, ERC2, FER, FLRT3, FOSL2, FOXA2, FRMD5, FRY, FZD9, GLI3, GRK5, GULP1, HINT2, HMCN1, HS6ST3, HTRA3, IKZF2, IL6R, ITPR1, KIF16B, KRTAP1-3, LCE1D, LDLRAD4, LXN, MAP2K6, MBD5, MECOM, MSI2, MZT2B, NCAM2, PPP1R9A, PTGR1, PTPRK, RABGAP1L, RFPL1S, RGCC, RGS3, SENP7, SH3RF1, SHANK2, SLC24A3, TANC2, TECTA, THSD4, TIPARP, TMEM117, TMEM175, UGDH (PMID 21714911)
- ACSL5, AKIRIN2, AKR1D1, AQP3, ASTN2, BLNK, CDH1, CIDEC, CYP2B6, CYP2B7P, DAO, DEPP1, DSE, G6PC1, GFI1, HHAT, HK2, HPD, HSD17B3, IGFBP2, IGFBP4, IL32, KBTBD8, KRT19, LAPTM5, LGALS2, PCK1, PGC, PIEZO2, POLD4, PSTPIP2, RIN2, SAA4, SLC16A6, SLC19A2, SLC2A1, SLC7A11, STC2, SYNC, TAT, TMED6, TMEM158, TNNI2, TP53INP2, TSPAN5, TTTY15, VCAN, ZMIZ1 (PMID 20106945)
- ADAM28, ARHGAP45, ARSJ, C8A, CALML5, CCL7, CCNA1, CFAP43, FOXN3, CHST15, CLECL1, COL13A1, FGA, HS6ST2, IGFBP3, IGSF6, IL10, KCNAB1, KCND3, KRABD1, LCE3E, LMNB1, LMO2, LRP8, MIA, POU4F2, PREX1, RELN, RIPOR3, RND3, SPON2, STAR, TAS2R14, TCEANC2, TNS1, TSACC, ZNF483, ZNF652, ZNF75D (PMID 22316170)
- ADAMTS13, BORCS8-MEF2B, CA12, MT-CO3, CPT1A, FAM186B, HUWE1, LDLRAD2, MID1, PRELP, RGPD1, RGPD5, NR4A2, RNR2, SCFD2 (PMID 25690898)
- BIRC3, FAS, GADD45A, IL1B, IRAK1, IRAK2, PIDD1, PIK3R2, PMAIP1, PPM1D, RRM2B, SESN1, SESN2, TNFRSF10D (PMID 21873647)
- CDKN1A, CYP1A1, CYP1B1, DDB2, ERCC1 (PMID 20624995)
- MMP2, MMP9, TIMP1, TIMP2, TNC (PMID 31154059)
- ASAP2, EDN1, NTN4, RAPGEF5 (PMID 21632981)
- PPARG, STAT1, STAT2 (PMID 35641671)
- IL4 (PMID 22562770)
- MAPK14 (PMID 20702593)
- SLC9A9 (PMID 20064835)
- SNN (PMID 26238291)
- TP53 (PMID 21393351)

The compound affects the methylation of polyA tail:
- ACADS, ANO7, APBB1, ARHGEF37, ATG4D, ATP2A3, ATP2B2-IT2, B9D1, BCAT2, BLOC1S6, C16orf86, RHEX, CCDC197, CDC42EP2, CHST13, CLDN15, CLEC2L, COA8, CPZ, CTU1, CYTL1, DEFB124, DEFB136, DHRS2, DISP3, DLGAP2, DPYSL2, ERI3, FAM163B, FCGR3B, FGD1, FOXJ1, GABRA1, GALNT12, GATA2, GNA15, GPX1, GSC, H4C3, IFITM5, IQSEC3, KATNIP, KCNAB2, KCNH2, KLHL29, KLHL5, KRT17, KRT3, KRTAP5-11, LBHD2, LINC00304, LINC00523, LINC00663, LINC01166, LINC01456, LINC01609, LINC01928, LINC02443, LINC03042, LRRC57, MATN2, MINDY4, MIR202, MIR3619, MIR4251, MIR6797, MIR7161, MLH1, MMP24, MROH6, MVP, MXRA7, MYL9, NPTXR, NRP2, NTSR1, PAF1, PGPEP1L, PHRF1, PLXNB3, POLR2F, PPEF1-AS1, PPHLN1, PRAP1, PSIP1, PVALEF, PYGB, RCC2, RGL3, RGS6, RPH3AL, RPP25L, SCARB1, SDK1, SLC2A14, SOD2-OT1, SPEG, STK32C, SYNE1, TBX1, TDRP, THSD4, TLDC2, TMC7, TOR2A, TP53I13, TRAF3IP2-AS1, TRPV1, TSIX, TUBGCP3, UBA2, ULBP3, ZNF428, ZNF48, ZNF530 (PMID 30157460)

The compound metabolite results in decreased expression of mRNA:
- ASNS, BCL6, BIRC3, CARS1, CD69, CEBPB, CHAC1, CSTA, DDIT3, DUSP10, EVI2A, FAM107B, FAS, GPR18, GPT2, HYLS1, ID2, IER3, IFRD1, ISL2, KIF21B, KRCC1, LRRC37A3, MTHFD2, NCOA7, PELI1, SESN2, SGK1, SLC3A2, SLC43A1, SLC7A11, TM6SF1, TMEM267, TRIB3, UCP1, VEGFA, VLDLR, XAF1 (PMID 24356939)
- ABI3, AIMP1, ANG, CDK5R1, CLDN14, CNTN4, CXCL8, F11R, ITK, LAMB1, NRDC, PLCG2, PLPP1, S100P, THY1 (PMID 26314263)
- AR (PMID 15041469)

The compound metabolite results in increased expression of mRNA:
- ACTN1, ARHGAP35, CLIC4, CTNNA1, CTNNB1, ITGA4, ITGAL, ITGB2, JAM3, MAPK14, NF1, PARD6B, PIK3CA, PIK3CB, PIK3CG, PIK3R5, PLCG1, PRKCB, PTEN, PTPN11, RAPGEF4, RASSF5, ROCK1, ROCK2, SPHK1, SPON2, SYK, VAV3 (PMID 26314263)
- DNAJB1, DNAJB4, HMGCS1, HSPA1B, HSPA5, HSPH1, ID1 (PMID 24356939)
- HRAS, NQO1 (PMID 11008122)
- RRM2B (PMID 21704725)

The compound affects the activity of protein:
- AR, ATF4, CREB1, E2F1, EGR1, ESR1, FOS, FOXO1, FOXO4, HIF1A, HSF1, JUN, MYC, NFE2L2, NR3C1, PPARA, RARA, SP1, SPI1, SRF, STAT1, STAT3, TCF3, TP53, TP73 (PMID 20624995)
- CYP1A1 (PMID 37515497)

The compound results in increased activity of protein:
- UGT1A1, UGT1A4, UGT1A6 (PMID 17065433)
- MAPK1, MAPK3 (PMID 15792794)
- NFKB1, RELA (PMID 12393170)
- ABCG2 (PMID 27475308)
- ACHE (PMID 22052664)
- AHR (PMID 10496959)
- AR (PMID 28728110)
- CASP3 (PMID 23318731)
- CYP1A1 (PMID 11408366)
- CYP1A2 (PMID 19202560)
- CYP1B1 (PMID 15905203)
- EPHX1 (PMID 16484233)
- ESR1 (PMID 26022396)
- GSR (PMID 11033230)
- HSF1 (PMID 34170685)
- MMP9 (PMID 15922868)
- NQO1 (PMID 30439556)
- PMAIP1 (PMID 20840854)
- TNFSF10 (PMID 22951985)
- TP53 (PMID 12807757)
- TPO (PMID 21809831)

The compound results in increased phosphorylation of protein:
- FOXO3, MAPK1, MAPK3, MDM2 (PMID 20840854)
- BAD, MAPK14, MAPK8 (PMID 15698582)
- AKT1, EGFR (PMID 19181443)
- IGF1R, IRS1 (PMID 9683191)
- CHEK1 (PMID 19464357)
- H2AX (PMID 20888899)
- NOS3 (PMID 24685774)
- RELA (PMID 24431215)
- SRC (PMID 29545172)
- TP53 (PMID 15837074)

The compound results in increased methylation of gene:
- ABAT, ADAMTS6, ASPG, GMDS, HJURP, HOMER2, KCNQ1, OCA2, PACRG, RTP4, SYT2, TIAM2 (PMID 31555880)

The compound results in increased expression of:
- LINC01533, MIR4290HG, REXO1L1P, NR4A2, SATB1-AS1, TYMSOS, VIPR1-AS1 (PMID 38036013)
- AHRR (PMID 22581694)
- CCND1 (PMID 24362009)
- CXCL8 (PMID 21316925)
- CYP1B1 (PMID 21452393)
- MIR410 (PMID 26609139)

The compound results in decreased expression of:
- CASC15, HSD17B7P2, LINC00707, LINC00940, LINC02532, PDZK1P1, RASAL2-AS1, SAMD12-AS1, SATB1-AS1 (PMID 38036013)
- CDK1 (PMID 15837074)

The compound affects the localization of protein:
- AHR (PMID 21256203)
- ARNT (PMID 26350169)
- BMPR1B (PMID 27740625)
- CDK1 (PMID 15837074)
- CYCS (PMID 16041517)
- NCF1 (PMID 19559082)
- NFE2L2 (PMID 35405071)
- TP53 (PMID 20840854)
- XPA (PMID 19748547)

The compound results in decreased activity of protein:
- SLC22A1, SLC22A6, SLC22A8 (PMID 31830554)
- CAT, GSR (PMID 20600218)
- AR (PMID 12799773)
- CYP1A2 (PMID 11162773)
- TERT (PMID 35151814)

The compound results in increased secretion of protein:
- IL11, IL6 (PMID 16002475)
- CGB3 (PMID 24361490)
- CXCL8 (PMID 22404339)
- IL1B (PMID 21447443)
- PDGFB (PMID 25896968)
- TNF (PMID 15792794)

The compound results in decreased phosphorylation of protein:
- MAPK1, MAPK3 (PMID 24685774)
- AKT1 (PMID 24431215)
- CDC25A (PMID 19464357)
- FOXO4 (PMID 30726812)
- GSK3B (PMID 30659931)

The compound results in increased cleavage of protein:
- CASP3, CASP8, CASP9 (PMID 16041517)
- CASP1 (PMID 30726812)
- PARP1 (PMID 20840854)

The compound results in increased expression of protein modified form:
- CDK1, RB1 (PMID 20850422)
- MDM2, TP53 (PMID 22044530)
- H2AX (PMID 26657896)

The compound binds to protein:
- ADRB2 (PMID 22167199)
- AHR (PMID 10496959)
- ALB (PMID 16404478)

The compound analog results in increased phosphorylation of protein:
- ATF2, JUN, MAP2K4 (PMID 24910982)

The compound analog results in increased expression of mRNA:
- CTSD, CYP1A1, CYP1B1 (PMID 19365803)

The compound metabolite results in increased expression of protein:
- GADD45A, H2AX (PMID 31051210)
- TP53 (PMID 32087850)

The compound results in increased degradation of protein:
- AHR (PMID 26350169)
- DNMT1 (PMID 21150308)

The compound metabolite affects the expression of mRNA:
- CXCR4, MYL5 (PMID 26314263)

The compound analog results in increased expression of protein:
- CYP1A1, CYP1B1 (PMID 19365803)

The compound results in increased expression of mRNA alternative form:
- MIR181A1, RASSF2 (PMID 25690898)

The compound results in increased localization of protein:
- AHR (PMID 21453744)

The compound results in increased splicing of mRNA:
- CD44 (PMID 20097212)

The compound results in increased mutagenesis of protein:
- CD59 (PMID 17045307)

The compound results in decreased degradation of protein:
- CDKN1A (PMID 15625077)

The compound results in increased activity of mRNA:
- CYP1A1 (PMID 21913209)

The compound results in decreased susceptibility to protein:
- FGF2 (PMID 20876236)

The compound results in decreased methylation of gene:
- SYTL1 (PMID 31555880)

The compound metabolite results in increased mutagenesis of gene:
- TK1 (PMID 32087850)

The compound affects the expression of:
- TP53 (PMID 24362009)

The compound affects the expression of mutant form:
- TP53 (PMID 24362009)

The compound affects the phosphorylation of protein:
- TP53 (PMID 24362009)

Interactions in context:
- [the compound co-treated with 1,2,5,6-dibenzanthracene] affects the expression of A2M mRNA (PMID 17690111)
- [the compound co-treated with 1-methylphenanthrene] affects the expression of A2M mRNA (PMID 17690111)
- [the compound co-treated with dibenzo(a,l)pyrene] affects the expression of A2M mRNA (PMID 17690111)
- [the compound co-treated with fluoranthene] affects the expression of A2M mRNA (PMID 17690111)
- chlorophyllin inhibits the reaction [the compound results in increased expression of A4GALT mRNA] (PMID 19152381)
- [2-methyl-2H-pyrazole-3-carboxylic acid (2-methyl-4-o-tolylazophenyl)amide inhibits the reaction [Ethanol co-treated with the compound]] which results in increased expression of ABCG2 mRNA (PMID 35412187)
- [3-(6-isobutyl-9-methoxy-1,4-dioxo-1,2,3,4,6,7,12,12a-octahydropyrazino(1',2'-1,6)pyrido(3,4-b)indol-3-yl)propionic acid tert-butyl ester results in decreased activity of ABCG2 protein] which results in decreased transport of the compound metabolite (PMID 15917307)
- 6,2',4'-trimethoxyflavone inhibits the reaction [the compound results in increased expression of ABCG2 protein] (PMID 22912337)
- ABCG2 protein results in increased transport of the compound metabolite (PMID 15917307)
- benzo(k)fluoranthene promotes the reaction [ABCG2 protein results in increased transport of the compound metabolite] (PMID 15917307)
- [Ethanol co-treated with the compound] results in increased expression of ABCG2 mRNA (PMID 35412187)
- indolo(3,2-b)carbazole promotes the reaction [ABCG2 protein results in increased transport of the compound metabolite] (PMID 15917307)
- N-(2-(3H-indol-3-yl)ethyl)-9-isopropyl-2-(5-methyl-3-pyridyl)purin-6-amine inhibits the reaction [the compound results in increased expression of ABCG2 protein] (PMID 22912337)
- oltipraz promotes the reaction [ABCG2 protein results in increased transport of the compound metabolite] (PMID 15917307)
- Silymarin inhibits the reaction [the compound results in increased activity of ACHE protein] (PMID 22052664)
- [Soot co-treated with the compound] results in increased expression of ACO1 protein (PMID 24464499)
- [the compound co-treated with 4-(N-methyl-N-nitrosamino)-1-(3-pyridyl)-1-butanone] results in increased expression of ACSL1 mRNA (PMID 20146248)
- [Soot co-treated with the compound] results in increased expression of ACTB protein modified form (PMID 24464499)
- [AHR gene mutant form affects the susceptibility to the compound] which results in decreased expression of ACTN1-DT (PMID 38036013)
- [Air Pollutants results in increased abundance of the compound] which results in increased expression of ADAMTS1 protein (PMID 36982514)
- ADRB2 protein promotes the reaction [the compound results in increased transport of Calcium] (PMID 22167199)
- ADRB2 protein results in increased susceptibility to the compound (PMID 22167199)
- [the compound binds to ADRB2 protein] which results in increased transport of Calcium (PMID 22167199)
- [the compound co-treated with 4-(N-methyl-N-nitrosamino)-1-(3-pyridyl)-1-butanone] results in increased expression of AGPAT1 mRNA (PMID 20146248)
- [1,12-benzoperylene co-treated with the compound] results in increased activity of AHR protein (PMID 17665671)
- [2-Hydroxypropyl-beta-cyclodextrin co-treated with hesperetin] inhibits the reaction [the compound results in increased expression of AHR protein] (PMID 21720915)
- 2-methyl-2H-pyrazole-3-carboxylic acid (2-methyl-4-o-tolylazophenyl)amide inhibits the reaction [the compound affects the localization of AHR protein] (PMID 29545172, 33393179, 35405071)
- 2-methyl-2H-pyrazole-3-carboxylic acid (2-methyl-4-o-tolylazophenyl)amide inhibits the reaction [the compound results in decreased expression of AHR protein] (PMID 30294794)
- 2-oxohexyl isothiocyanate inhibits the reaction [the compound affects the localization of AHR protein] (PMID 19202560)
- 3-methylquercetin inhibits the reaction [the compound results in increased activity of AHR protein] (PMID 19794518)
- [acenaphthene co-treated with the compound] results in increased activity of AHR protein (PMID 17665671)
- AHR affects the susceptibility to the compound (PMID 20876236)
- AHR gene mutant form affects the susceptibility to the compound (PMID 38036013)
- [AHR gene mutant form affects the susceptibility to the compound] which results in decreased expression of C1ORF21-DT (PMID 38036013)
- [AHR gene mutant form affects the susceptibility to the compound] which results in decreased expression of DNM3-IT1 (PMID 38036013)
- [AHR gene mutant form affects the susceptibility to the compound] which results in decreased expression of FAM166B mRNA (PMID 38036013)
- [AHR gene mutant form affects the susceptibility to the compound] which results in decreased expression of FBN1-DT (PMID 38036013)
- [AHR gene mutant form affects the susceptibility to the compound] which results in decreased expression of HOXC9 mRNA (PMID 38036013)
- [AHR gene mutant form affects the susceptibility to the compound] which results in decreased expression of KCNJ9 mRNA (PMID 38036013)
- [AHR gene mutant form affects the susceptibility to the compound] which results in decreased expression of LINC01783 (PMID 38036013)
- [AHR gene mutant form affects the susceptibility to the compound] which results in decreased expression of LYNX1-SLURP2 mRNA (PMID 38036013)
- [AHR gene mutant form affects the susceptibility to the compound] which results in decreased expression of MTLN mRNA (PMID 38036013)
- [AHR gene mutant form affects the susceptibility to the compound] which results in decreased expression of RIMBP3C mRNA (PMID 38036013)
- [AHR gene mutant form affects the susceptibility to the compound] which results in decreased expression of SHF mRNA (PMID 38036013)
- [AHR gene mutant form affects the susceptibility to the compound] which results in decreased expression of STXBP5-AS1 (PMID 38036013)
- [AHR gene mutant form affects the susceptibility to the compound] which results in decreased expression of TBILA (PMID 38036013)
- [AHR gene mutant form affects the susceptibility to the compound] which results in decreased expression of TM6SF2 mRNA (PMID 38036013)
- [AHR gene mutant form affects the susceptibility to the compound] which results in decreased expression of TMEM191B mRNA (PMID 38036013)
- [AHR gene mutant form affects the susceptibility to the compound] which results in decreased expression of ZNF790 mRNA (PMID 38036013)

Compound: Benzo(a)pyrene (MeSH D001564)
